Pathway figure: Metabolic pathway of fungal saccharides and changes in differential metabolites in P
Paper: Metabolic Response of Pleurotus ostreatus to Continuous Heat Stress. Zhiyu Yan, et al. Front Microbiol. 2019;10:3148. PMC6990131, F3

Caption: Metabolic pathway of fungal saccharides and changes in differential metabolites in P. ostreatus under heat stress. The differential substances are shown in bold letters. The change in metabolites with temperature is represented by a line chart (average), in which the 28°C group is represented by a solid black line with black dots, and the 40°C group is represented by a red dotted line with black squares; the dots or squares indicate 0, 6, 12, 24, 48, and 48 + 6 h. The same scheme is used below.
